Automatic matches of the figure's words to Homo sapiens gene names (unchecked): KLRG1, CD28, PDK1

Caption: Changes in Akt signaling with differentiation of CD8+ T cells and co-inhibitory receptor killer-cell lectin like receptor G1 (KLRG1)-blocked highly differentiated CD8+ T cells. An undifferentiated cell signals through CD28, initiating the Akt signalling pathway, which results in a broad range of cellular functions, including the initiation of proliferation. Upon differentiation, CD8+ T cells lose CD28 and gain the inhibitory molecule KLRG1, which acts through SHIP-1 and SHP-2 to degrade PIP3 to PIP2 (Tessmer et al. ), preventing phosphorylation of Akt(ser473), thus regulating the function of PI3K. Blocking KLRG1 signals in highly differentiated CD8+ T cells causes the conversion of PIP2 to PIP3 leading to a restoration of pAkt(Ser473) to the levels seen after activation in the less differentiated CD8+ subsets, enhancing proliferation in otherwise dysfunctional cells (Henson et al. )
Paper: KLRG1—more than a marker for T cell senescence. Sian M. Henson, et al. Age (Dordr). 2009 Dec;31(4):285-291. PMC2813054, F1
Pathway figure: Changes in Akt signaling with differentiation of CD8+ T cells and co-inhibitory receptor killer-cell lectin like receptor G1 (KLRG1)-blocked highly differentiated CD8+ T cells
